MNXR198646: reaction in the MetaNetX namespace

Reaction: 2 oxidized [2Fe-2S]-[ferredoxin] (MNXM1089881) + albaflavenone (MNXM732082) + 2 H2O (WATER) = 2 reduced [2Fe-2S]-[ferredoxin] (MNXM1089882) + (5R)-albaflavenol (MNXM733100) + O2 (MNXM735438)
Not balanced or not checked.
Compounds:
- oxidized [2Fe-2S]-[ferredoxin] (MNXM1089881; rheaG:10000)
- albaflavenone (MNXM732082; chebi:51460), C15H22O, charge 0, SMILES CC1=C2C(=O)C[C@H](C)[C@]23CC[C@@H](C3)C1(C)C
- H2O (WATER; mnx:WATER), H2O, charge 0, SMILES [H]O[H]
- reduced [2Fe-2S]-[ferredoxin] (MNXM1089882; rheaG:10001)
- (5R)-albaflavenol (MNXM733100; chebi:51479), C15H24O, charge 0, SMILES CC1=C2[C@H](O)C[C@H](C)[C@]23CC[C@@H](C3)C1(C)C
- O2 (MNXM735438; chebi:15379), O2, charge 0, SMILES O=O

The same reaction in each source database:
- Rhea 25988: (5R)-albaflavenol + 2 reduced [2Fe-2S]-[ferredoxin] + O2 + 2 H(+) = albaflavenone + 2 oxidized [2Fe-2S]-[ferredoxin] + 2 H2O
